Organism: Trichoderma harzianum (Hypocrea lixii)

Member: Endo-1,4-beta-xylanase, UniProt P48793, EC 3.2.1.8
  Endohydrolysis of (1->4)-beta-D-xylosidic linkages in xylans.
Member: Endo-1,4-beta-xylanase 2, gene Xyn2, UniProt B5A7N4, EC 3.2.1.8
  Endohydrolysis of (1->4)-beta-D-xylosidic linkages in xylans. PMID:19734721
  Location: Secreted
  Function: Endo-1,4-beta-xylanase involved in the hydrolysis of xylan, a major structural heterogeneous polysaccharide found in plant biomass representing the second most abundant polysaccharide in the biosphere, after cellulose.

Pathway: xylan degradation (glycan degradation) in Trichoderma harzianum (Hypocrea lixii).
